Mir124a-1 (MGI:MGI:2676807)
Organism: Mus musculus
Type: Gene Ontology causal activity model

Annotated activities:
- Mir124a-1 has mRNA binding [PMID 19536157]
- Mir124a-1 acts causally upstream of or within regulation of gene expression (input Neurod1) [PMID 17403776]
- Mir124a-1 acts causally upstream of or within brain morphogenesis [PMID 21857657]
- Mir124a-1 acts causally upstream of or within neuron apoptotic process [PMID 21857657]
- Mir124a-1 acts causally upstream of or within limb development [PMID 21857657]
- Mir124a-1 acts causally upstream of or within positive regulation of neuron differentiation [PMID 17403776]
- Mir124a-1 acts causally upstream of or within cell morphogenesis [PMID 21857657]
- Mir124a-1 acts causally upstream of or within regulation of gene expression (input Ctdsp1) [PMID 17403776]
- Mir124a-1 acts causally upstream of or within positive regulation of neurogenesis [PMID 17403776]
- Mir124a-1 acts causally upstream of or within retinal cone cell development [PMID 21857657]
- Mir124a-1 acts causally upstream of or within positive regulation of exit from mitosis [PMID 17403776]
- Mir124a-1 acts causally upstream of or within miRNA-mediated post-transcriptional gene silencing [PMID 21857657]
- Mir124a-1 acts causally upstream of or within regulation of gene expression (input Rest) [PMID 17403776]
- Mir124a-1 acts causally upstream of or within positive regulation of neuron projection development [PMID 17403776]
- Mir124a-1 acts causally upstream of or within regulation of motor neuron apoptotic process [PMID 21857657]
- Mir124a-1 acts causally upstream of or within regulation of gene expression (input Ccna2) [PMID 17403776]
- Mir124a-1 acts causally upstream of or within regulation of gene expression (input Cdkn1b) [PMID 17403776]
- Mir124a-1 acts causally upstream of or within axon extension [PMID 21857657]
- Mir124a-1 acts causally upstream of or within regulation of gene expression (input Neurog2) [PMID 17403776]
- Mir124a-1 acts causally upstream of or within central nervous system development [PMID 17403776]
Other statements:
- Mir124a-1 (part of RISC complex) [PMID 19515986]